Organism: Haemophilus influenzae (strain 86-028NP)

Member: Uronate isomerase, gene uxaC (NTHI0056), UniProt Q4QPJ6, EC 5.3.1.12
  D-glucuronate = D-fructuronate [RHEA:13049]
  aldehydo-D-galacturonate = keto-D-tagaturonate [RHEA:27702]
  Evidence for the pathway: by sequence model
Member: Mannonate dehydratase, gene uxuA (NTHI0065), UniProt Q4QPI9, EC 4.2.1.8
  D-mannonate = 2-dehydro-3-deoxy-D-gluconate + H2O [RHEA:20097]
  Cofactors: Fe(2+), Mn(2+)
  Evidence for the pathway: by sequence model

Pathway: pentose and glucuronate interconversion (carbohydrate metabolism) in Haemophilus influenzae (strain 86-028NP).
